Regulon: YybA regulon
Species: Bacillus halodurans C-125
Database: RegPrecise 3
Biological process: Polyamine homeostasis
Regulator family: MarR
Regulator locus tag: BH3077
Regulog: YybA - Bacillales
Regulator type: Transcription factor
Regulation mode: repressor
Size: 3 genes in 2 operons
Method: comparative genomics reconstruction; positions are relative to the first gene's start codon

Regulated operons:
- yybA-paiA. Sites: TTTTTGTTGCATTTACAACAAATT at -89 (score 7); TTATTGTTGCATTTGCAATATAAA at -42 (score 6.6). Genes: yybA (BH3077): Transcriptional regulator, MarR family; paiA (BH3076): N1-spermidine/spermine acetyltransferase.
- yyaS. Sites: TTTATATTGCAAATGCAACAATAA at -91 (score 6.6); AATTTGTTGTAAATGCAACAAAAA at -44 (score 7). Genes: yyaS (BH3078): Putative integral inner membrane protein.
